Organism: Clostridium butyricum 5521
Source: RegPrecise 3
Regulator type: RNA regulatory element
Size: 4 genes in 2 operons
Method: comparative genomics reconstruction; positions are relative to the first gene's start codon

Regulated operons:
- cheY. Element: TTCATATTGGGCAAA... at -148 (score 56). Genes: cheY (CBY_0554): Chemotaxis regulator - transmits chemoreceptor signals to flagelllar motor components CheY.
- flgB-flgC-fliE. Element: ATAATTGAATACGCA... at -402 (score 60.1). Genes: flgB (CBY_3585): Flagellar basal-body rod protein FlgB; flgC (CBY_3584): Flagellar basal-body rod protein FlgC; fliE (CBY_3583): Flagellar hook-basal body complex protein FliE.

Regulon: GEMM_RNA_motif regulon
Biological process: Second messenger response
Effector: Cyclic diguanylate
Regulator family: RF01051
Regulog: GEMM_RNA_motif - Clostridiaceae
